Manba (MGI:MGI:88175)
Organism: Mus musculus
Type: Gene Ontology causal activity model

Annotated activities:
- Manba has beta-mannosidase activity [direct assay: PMID 3447593]
- Manba has hydrolase activity [direct assay: PMID 19710420]
- Manba acts causally upstream of or within glycoprotein catabolic process [direct assay: PMID 3447593]
Other statements:
- Manba (located in extracellular region) [direct assay: PMID 19710420]
- Manba (located in lysosome) [author statement supported by traceable reference: PMID 3447593]